MNXR116786: RXN-11217.c

Reaction: hydantoin + H2O = H(+) + N-carbamoylglycine
Mass and charge balanced.
Compounds:
- hydantoin (MNXM11836; chebi:27612), C3H4N2O2, charge 0, SMILES O=C1CNC(=O)N1
- H2O (WATER; mnx:WATER), H2O, charge 0, SMILES [H]O[H]
- H(+) (MNXM1; mnx:PROTON), H, charge 1, SMILES [H+]
- N-carbamoylglycine (MNXM8915; chebi:233552), C3H5N2O3, charge -1, SMILES NC(=O)NCC(=O)[O-]
EC numbers: 3.5.2; 3.5.2.2 (dihydropyrimidinase)

The same reaction in each source database:
- MetaCyc RXN-11217: hydantoin + H2O <=> N-carbamoylglycine + H+
- SABIO-RK 13327: H2O + Hydantoin = Hydantoic acid
- ModelSEED rxn21498 (RXN-11217.c): H2O + Hydantoin = H+ + N-carbamoyl glycine
